Organism: Homo sapiens
Source: HGNC, mainclass

Members (7):
- KDM1B, MORC1, MORC2, MORC3, MORC4, ZCWPW1, ZCWPW2

Category: Zinc fingers CW-type